Glycolysis in Geobacillus kaustophilus (strain HTA426)

Class: Carbohydrate degradation

Sub-pathway: D-glyceraldehyde 3-phosphate and glycerone phosphate from D-glucose
Step 2 of 4: Glucose-6-phosphate isomerase, gene pgi (GK2924), UniProt Q5KVS7, EC 5.3.1.9
  alpha-D-glucose 6-phosphate = beta-D-fructose 6-phosphate [RHEA:11816]
  Location: Cytoplasm
  Evidence for the pathway: by sequence model
Step 3 of 4: ATP-dependent 6-phosphofructokinase, gene pfkA (GK2740), UniProt Q5KWB1, EC 2.7.1.11
  beta-D-fructose 6-phosphate + ATP = beta-D-fructose 1,6-bisphosphate + ADP + H(+) [RHEA:16109]
  Cofactors: Mg(2+)
  Regulation: Allosterically activated by ADP and other diphosphonucleosides, and allosterically inhibited by phosphoenolpyruvate.
  Location: Cytoplasm
  Evidence for the pathway: by sequence model

Sub-pathway: D-glyceraldehyde 3-phosphate from glycerone phosphate
Step 1 of 1: Triosephosphate isomerase, gene tpiA (GK3056), UniProt Q5KVE5, EC 5.3.1.1
  D-glyceraldehyde 3-phosphate = dihydroxyacetone phosphate [RHEA:18585]
  Location: Cytoplasm
  Function: Involved in the gluconeogenesis. Catalyzes stereospecifically the conversion of dihydroxyacetone phosphate (DHAP) to D-glyceraldehyde-3-phosphate (G3P).
  Evidence for the pathway: by sequence model

Sub-pathway: pyruvate from D-glyceraldehyde 3-phosphate
Step 2 of 5: Phosphoglycerate kinase, gene pgk (GK3057), UniProt Q5KVE4, EC 2.7.2.3
  (2R)-3-phosphoglycerate + ATP = (2R)-3-phospho-glyceroyl phosphate + ADP [RHEA:14801]
  Location: Cytoplasm
  Evidence for the pathway: by sequence model
Step 3 of 5: 2,3-bisphosphoglycerate-independent phosphoglycerate mutase, gene gpmI (GK3055), UniProt Q5KVE6, EC 5.4.2.12
  (2R)-2-phosphoglycerate = (2R)-3-phosphoglycerate [RHEA:15901]
  Cofactors: Mn(2+)
  Evidence for the pathway: by sequence model
Step 4 of 5: Enolase, gene eno (GK3054), UniProt Q5KVE7, EC 4.2.1.11
  (2R)-2-phosphoglycerate = phosphoenolpyruvate + H2O [RHEA:10164]
  Cofactors: Mg(2+)
  Location: Cytoplasm. Secreted. Cell surface
  Evidence for the pathway: by sequence model
